H3-7 (Homo sapiens): relations recorded in Comparative Toxicogenomics Database

H3-7 is affected by 5-fluorouracil [PMID 16101138]; aristolochic acid A [PMID 33212167]; atrazine [PMID 22378314]; dioxygen [PMID 26516004]; iron dichloride [PMID 35984750]; ivermectin [PMID 32959892].